Cuprizone (part 1 of 2)
Homo sapiens, Comparative Toxicogenomics Database, MeSH D003471

Cuprizone results in decreased expression of protein:
- ALDH18A1, ALOX5, BOP1, CALR, DGCR6, DLST, DNAJA3, KLHDC2, NCBP1, NUP54, PPP4R2, PTBP2, RCN1, RPA1, RPL18A, RPL21, RPL8, RPS16, RPS6, TCERG1, TES, UBAP2L, UBQLN4 (PMID 34122009)

Cuprizone results in increased expression of protein:
- CCDC121, CCT4, CCT6A, DES, DNAH11, EEF1A2, FLNC, HNRNPK, LDHA, MTDH, MYADM, NUCLEOLIN, PCBP1, PDIA6, PHB1, SEPTIN10, SETX, TARS1, RO60, TTBK1, UBA1 (PMID 34122009)

Interactions in context:
- [Cuprizone co-treated with Haloperidol] results in decreased expression of ACSL3 protein (PMID 34122009)
- [Cuprizone co-treated with Benztropine] results in increased expression of ACTR1A protein (PMID 34122009)
- [Cuprizone co-treated with Clozapine] results in increased expression of ACTR5 protein (PMID 34122009)
- [Cuprizone co-treated with Clozapine] results in decreased expression of ADAMTS12 protein (PMID 34122009)
- [Cuprizone co-treated with Clozapine] results in increased expression of ADH5 protein (PMID 34122009)
- [Cuprizone co-treated with Benztropine] results in decreased expression of ADSL protein (PMID 34122009)
- [Cuprizone co-treated with Haloperidol] results in decreased expression of ADSL protein (PMID 34122009)
- [Cuprizone co-treated with Benztropine] results in decreased expression of AGPS protein (PMID 34122009)
- [Cuprizone co-treated with Haloperidol] results in decreased expression of AGPS protein (PMID 34122009)
- [Cuprizone co-treated with Cannabidiol] results in decreased expression of AK1 protein (PMID 34122009)
- [Cuprizone co-treated with Haloperidol] results in increased expression of AK4 protein (PMID 34122009)
- [Cuprizone co-treated with Haloperidol] results in decreased expression of ANKHD1 protein (PMID 34122009)
- [Cuprizone co-treated with Benztropine] results in increased expression of ANXA1 protein (PMID 34122009)
- [Cuprizone co-treated with Haloperidol] results in increased expression of APPL1 protein (PMID 34122009)
- [Cuprizone co-treated with Haloperidol] results in increased expression of ATP2A3 protein (PMID 34122009)
- [Cuprizone co-treated with Benztropine] results in decreased expression of ATP5F1C protein (PMID 34122009)
- [Cuprizone co-treated with Cannabidiol] results in increased expression of ATP5PO protein (PMID 34122009)
- [Cuprizone co-treated with Cannabidiol] results in decreased expression of ATP6V1A protein (PMID 34122009)
- [Cuprizone co-treated with Benztropine] results in decreased expression of BAZ1B protein (PMID 34122009)
- [Cuprizone co-treated with Cannabidiol] results in decreased expression of BAZ1B protein (PMID 34122009)
- [Cuprizone co-treated with Clozapine] results in decreased expression of BAZ1B protein (PMID 34122009)
- [Cuprizone co-treated with Benztropine] results in decreased expression of BLTP1 protein (PMID 34122009)
- [Cuprizone co-treated with Haloperidol] results in increased expression of BOP1 protein (PMID 34122009)
- [Cuprizone co-treated with Benztropine] results in decreased expression of BRD2 protein (PMID 34122009)
- [Cuprizone co-treated with Benztropine] results in decreased expression of CALD1 protein (PMID 34122009)
- [Cuprizone co-treated with Benztropine] results in increased expression of CAMK2D protein (PMID 34122009)
- [Cuprizone co-treated with Haloperidol] results in decreased expression of CAP1 protein (PMID 34122009)
- [Cuprizone co-treated with Cannabidiol] results in decreased expression of CAPN2 protein (PMID 34122009)
- [Cuprizone co-treated with Benztropine] results in decreased expression of CAPRIN1 protein (PMID 34122009)
- [Cuprizone co-treated with Benztropine] results in decreased expression of CASP8AP2 protein (PMID 34122009)
- [Cuprizone co-treated with Benztropine] results in increased expression of CBX5 protein (PMID 34122009)
- [Cuprizone co-treated with Haloperidol] results in increased expression of CBX5 protein (PMID 34122009)
- [Cuprizone co-treated with Cannabidiol] results in decreased expression of CCDC110 protein (PMID 34122009)
- [Cuprizone co-treated with Clozapine] results in increased expression of CCDC47 protein (PMID 34122009)
- [Cuprizone co-treated with Cannabidiol] results in decreased expression of CCT4 protein (PMID 34122009)
- [Cuprizone co-treated with Benztropine] results in decreased expression of CCT6A protein (PMID 34122009)
- [Cuprizone co-treated with Cannabidiol] results in decreased expression of CCT6A protein (PMID 34122009)
- [Cuprizone co-treated with Benztropine] results in decreased expression of CCT8 protein (PMID 34122009)
- [Cuprizone co-treated with Cannabidiol] results in decreased expression of CCT8 protein (PMID 34122009)
- [Cuprizone co-treated with Haloperidol] results in decreased expression of CCT8 protein (PMID 34122009)
- [Cuprizone co-treated with Cannabidiol] results in decreased expression of CEND1 protein (PMID 34122009)
- [Cuprizone co-treated with Cannabidiol] results in decreased expression of CEP290 protein (PMID 34122009)
- [Cuprizone co-treated with Haloperidol] results in increased expression of CFAP161 protein (PMID 34122009)
- [Cuprizone co-treated with Clozapine] results in increased expression of CFAP210 protein (PMID 34122009)
- [Cuprizone co-treated with Haloperidol] results in decreased expression of CFDP1 protein (PMID 34122009)
- [Cuprizone co-treated with Clozapine] results in increased expression of CHCHD2 protein (PMID 34122009)
- [Cuprizone co-treated with Cannabidiol] results in decreased expression of CIRBP protein (PMID 34122009)
- [Cuprizone co-treated with Benztropine] results in increased expression of CKB protein (PMID 34122009)
- [Cuprizone co-treated with Cannabidiol] results in decreased expression of CLIC1 protein (PMID 34122009)
- [Cuprizone co-treated with Clozapine] results in decreased expression of CLIC1 protein (PMID 34122009)
- [Cuprizone co-treated with Haloperidol] results in decreased expression of CMYA5 protein (PMID 34122009)
- [Cuprizone co-treated with Benztropine] results in decreased expression of CNP protein (PMID 34122009)
- [Cuprizone co-treated with Cannabidiol] results in decreased expression of CNP protein (PMID 34122009)
- [Cuprizone co-treated with Benztropine] results in increased expression of COL14A1 protein (PMID 34122009)
- [Cuprizone co-treated with Benztropine] results in increased expression of COL5A2 protein (PMID 34122009)
- [Cuprizone co-treated with Cannabidiol] results in increased expression of COL5A2 protein (PMID 34122009)
- [Cuprizone co-treated with Clozapine] results in increased expression of COL5A2 protein (PMID 34122009)
- [Cuprizone co-treated with Clozapine] results in decreased expression of COPS3 protein (PMID 34122009)
- [Cuprizone co-treated with Haloperidol] results in decreased expression of COPS3 protein (PMID 34122009)
- [Cuprizone co-treated with Benztropine] results in decreased expression of CORO7 protein (PMID 34122009)
- [Cuprizone co-treated with Cannabidiol] results in decreased expression of CPSF1 protein (PMID 34122009)
- [Cuprizone co-treated with Benztropine] results in decreased expression of CPSF3 protein (PMID 34122009)
- [Cuprizone co-treated with Benztropine] results in decreased expression of CRYZ protein (PMID 34122009)
- [Cuprizone co-treated with Benztropine] results in decreased expression of CSDE1 protein (PMID 34122009)
- [Cuprizone co-treated with Cannabidiol] results in decreased expression of CSTF1 protein (PMID 34122009)
- [Cuprizone co-treated with Benztropine] results in decreased expression of CTBP1 protein (PMID 34122009)
- [Cuprizone co-treated with Cannabidiol] results in increased expression of CTNND1 protein (PMID 34122009)
- [Cuprizone co-treated with Benztropine] results in decreased expression of CUL4B protein (PMID 34122009)
- [Cuprizone co-treated with Cannabidiol] results in decreased expression of CUL4B protein (PMID 34122009)
- [Cuprizone co-treated with Haloperidol] results in increased expression of CYB5R1 protein (PMID 34122009)
- [Cuprizone co-treated with Benztropine] results in increased expression of DARS2 protein (PMID 34122009)
- [Cuprizone co-treated with Benztropine] results in increased expression of DAZAP1 protein (PMID 34122009)
- [Cuprizone co-treated with Benztropine] results in decreased expression of DDX17 protein (PMID 34122009)
- [Cuprizone co-treated with Benztropine] results in decreased expression of DDX3X protein (PMID 34122009)
- [Cuprizone co-treated with Haloperidol] results in increased expression of DDX46 protein (PMID 34122009)
- [Cuprizone co-treated with Benztropine] results in decreased expression of DHX8 protein (PMID 34122009)
- [Cuprizone co-treated with Cannabidiol] results in decreased expression of DHX8 protein (PMID 34122009)
- [Cuprizone co-treated with Cannabidiol] results in decreased expression of DIS3 protein (PMID 34122009)
- [Cuprizone co-treated with Benztropine] results in decreased expression of DLAT protein (PMID 34122009)
- [Cuprizone co-treated with Cannabidiol] results in decreased expression of DLD protein (PMID 34122009)
- [Cuprizone co-treated with Haloperidol] results in decreased expression of DNAH1 protein (PMID 34122009)
- [Cuprizone co-treated with Clozapine] results in decreased expression of DNAH11 protein (PMID 34122009)
- [Cuprizone co-treated with Clozapine] results in increased expression of DNAJA3 protein (PMID 34122009)
- [Cuprizone co-treated with Haloperidol] results in decreased expression of DNAJB1 protein (PMID 34122009)
- [Cuprizone co-treated with Haloperidol] results in increased expression of DNAJB11 protein (PMID 34122009)
- [Cuprizone co-treated with Cannabidiol] results in increased expression of DNM2 protein (PMID 34122009)
- [Cuprizone co-treated with Benztropine] results in decreased expression of DPP3 protein (PMID 34122009)
- [Cuprizone co-treated with Clozapine] results in decreased expression of DPP3 protein (PMID 34122009)
- [Cuprizone co-treated with Benztropine] results in increased expression of DPYSL3 protein (PMID 34122009)
- [Cuprizone co-treated with Cannabidiol] results in decreased expression of DSTN protein (PMID 34122009)
- [Cuprizone co-treated with Benztropine] results in decreased expression of EBNA1BP2 protein (PMID 34122009)
- [Cuprizone co-treated with Benztropine] results in decreased expression of EEF1G protein (PMID 34122009)
- [Cuprizone co-treated with Haloperidol] results in decreased expression of EEF1G protein (PMID 34122009)
- [Cuprizone co-treated with Benztropine] results in decreased expression of EIF1AY protein (PMID 34122009)
- [Cuprizone co-treated with Cannabidiol] results in decreased expression of EIF1AY protein (PMID 34122009)
- [Cuprizone co-treated with Cannabidiol] results in increased expression of EIF3A protein (PMID 34122009)
- [Cuprizone co-treated with Benztropine] results in decreased expression of EIF3B protein (PMID 34122009)
- [Cuprizone co-treated with Cannabidiol] results in decreased expression of EIF3B protein (PMID 34122009)
- [Cuprizone co-treated with Benztropine] results in decreased expression of EIF3C protein (PMID 34122009)
- [Cuprizone co-treated with Clozapine] results in decreased expression of EIF3C protein (PMID 34122009)
- [Cuprizone co-treated with Benztropine] results in decreased expression of EIF3CL protein (PMID 34122009)
- [Cuprizone co-treated with Benztropine] results in decreased expression of EIF3L protein (PMID 34122009)
- [Cuprizone co-treated with Clozapine] results in increased expression of EIF3M protein (PMID 34122009)
- [Cuprizone co-treated with Clozapine] results in decreased expression of EIF4A3 protein (PMID 34122009)
- [Cuprizone co-treated with Clozapine] results in increased expression of EIF4E protein (PMID 34122009)
- [Cuprizone co-treated with Benztropine] results in decreased expression of EIF5 protein (PMID 34122009)
- [Cuprizone co-treated with Haloperidol] results in increased expression of EIF5A protein (PMID 34122009)
- [Cuprizone co-treated with Benztropine] results in decreased expression of EIF5B protein (PMID 34122009)
- [Cuprizone co-treated with Cannabidiol] results in decreased expression of EPB41L3 protein (PMID 34122009)
- [Cuprizone co-treated with Benztropine] results in decreased expression of EPHB3 protein (PMID 34122009)
- [Cuprizone co-treated with Haloperidol] results in increased expression of ERGIC1 protein (PMID 34122009)
- [Cuprizone co-treated with Benztropine] results in increased expression of ERLIN2 protein (PMID 34122009)
- [Cuprizone co-treated with Clozapine] results in decreased expression of ERP44 protein (PMID 34122009)
- [Cuprizone co-treated with Clozapine] results in decreased expression of EWSR1 protein (PMID 34122009)
- [Cuprizone co-treated with Benztropine] results in decreased expression of EXOSC9 protein (PMID 34122009)
- [Cuprizone co-treated with Benztropine] results in decreased expression of FDPS protein (PMID 34122009)
- [Cuprizone co-treated with Cannabidiol] results in decreased expression of FKBP8 protein (PMID 34122009)
- [Cuprizone co-treated with Cannabidiol] results in decreased expression of FLNC protein (PMID 34122009)
- [Cuprizone co-treated with Clozapine] results in decreased expression of FSTL1 protein (PMID 34122009)
- [Cuprizone co-treated with Benztropine] results in decreased expression of FYCO1 protein (PMID 34122009)
- [Cuprizone co-treated with Cannabidiol] results in decreased expression of FYCO1 protein (PMID 34122009)
- [Cuprizone co-treated with Benztropine] results in decreased expression of G3BP2 protein (PMID 34122009)
- [Cuprizone co-treated with Benztropine] results in increased expression of GALNT2 protein (PMID 34122009)
- [Cuprizone co-treated with Haloperidol] results in increased expression of GALNT2 protein (PMID 34122009)
- [Cuprizone co-treated with Cannabidiol] results in decreased expression of GANAB protein (PMID 34122009)
- [Cuprizone co-treated with Benztropine] results in decreased expression of GART protein (PMID 34122009)
- [Cuprizone co-treated with Benztropine] results in decreased expression of GATAD2B protein (PMID 34122009)
- [Cuprizone co-treated with Cannabidiol] results in decreased expression of GATAD2B protein (PMID 34122009)
- [Cuprizone co-treated with Benztropine] results in increased expression of GDA protein (PMID 34122009)
- [Cuprizone co-treated with Haloperidol] results in decreased expression of GDA protein (PMID 34122009)
- [Cuprizone co-treated with Benztropine] results in decreased expression of GGCT protein (PMID 34122009)
- [Cuprizone co-treated with Haloperidol] results in increased expression of GLO1 protein (PMID 34122009)
- [Cuprizone co-treated with Benztropine] results in decreased expression of GLS protein (PMID 34122009)
- [Cuprizone co-treated with Benztropine] results in decreased expression of GNA12 protein (PMID 34122009)
- [Cuprizone co-treated with Cannabidiol] results in decreased expression of GNAO1 protein (PMID 34122009)
- [Cuprizone co-treated with Haloperidol] results in increased expression of GNAO1 protein (PMID 34122009)
- [Cuprizone co-treated with Clozapine] results in decreased expression of GNAS protein (PMID 34122009)
- [Cuprizone co-treated with Benztropine] results in increased expression of GOLGA4 protein (PMID 34122009)
- [Cuprizone co-treated with Benztropine] results in decreased expression of GOLGB1 protein (PMID 34122009)
- [Cuprizone co-treated with Benztropine] results in increased expression of GOT2 protein (PMID 34122009)
- [Cuprizone co-treated with Cannabidiol] results in increased expression of GOT2 protein (PMID 34122009)
- [Cuprizone co-treated with Clozapine] results in increased expression of GOT2 protein (PMID 34122009)
- [Cuprizone co-treated with Haloperidol] results in increased expression of GOT2 protein (PMID 34122009)
- [Cuprizone co-treated with Benztropine] results in decreased expression of GPKOW protein (PMID 34122009)
- [Cuprizone co-treated with Cannabidiol] results in decreased expression of GPR89A protein (PMID 34122009)
- [Cuprizone co-treated with Cannabidiol] results in increased expression of GSN protein (PMID 34122009)
- [Cuprizone co-treated with Benztropine] results in decreased expression of GTF2F1 protein (PMID 34122009)
- [Cuprizone co-treated with Cannabidiol] results in decreased expression of GTF2F1 protein (PMID 34122009)
- [Cuprizone co-treated with Benztropine] results in decreased expression of GYS1 protein (PMID 34122009)
- [Cuprizone co-treated with Haloperidol] results in increased expression of HADHB protein (PMID 34122009)
- [Cuprizone co-treated with Benztropine] results in decreased expression of HAT1 protein (PMID 34122009)
- [Cuprizone co-treated with Cannabidiol] results in decreased expression of HAT1 protein (PMID 34122009)
- [Cuprizone co-treated with Clozapine] results in decreased expression of HAT1 protein (PMID 34122009)
- [Cuprizone co-treated with Benztropine] results in increased expression of HCFC1 protein (PMID 34122009)
- [Cuprizone co-treated with Haloperidol] results in increased expression of HCFC1 protein (PMID 34122009)
- [Cuprizone co-treated with Clozapine] results in decreased expression of HCLS1 protein (PMID 34122009)
- [Cuprizone co-treated with Benztropine] results in increased expression of HMCN2 protein (PMID 34122009)
- [Cuprizone co-treated with Cannabidiol] results in decreased expression of HNRNPA1 protein (PMID 34122009)
- [Cuprizone co-treated with Haloperidol] results in decreased expression of HNRNPC protein (PMID 34122009)
- [Cuprizone co-treated with Benztropine] results in decreased expression of HNRNPK protein (PMID 34122009)
- [Cuprizone co-treated with Cannabidiol] results in decreased expression of HNRNPK protein (PMID 34122009)
- [Cuprizone co-treated with Benztropine] results in increased expression of HPS3 protein (PMID 34122009)
- [Cuprizone co-treated with Benztropine] results in decreased expression of HSD17B4 protein (PMID 34122009)
- [Cuprizone co-treated with Benztropine] results in increased expression of HSP90B1 protein (PMID 34122009)
- [Cuprizone co-treated with Clozapine] results in decreased expression of HSP90B2P protein (PMID 34122009)
- [Cuprizone co-treated with Cannabidiol] results in decreased expression of HSPA2 protein (PMID 34122009)
- [Cuprizone co-treated with Cannabidiol] results in decreased expression of HSPA8 protein (PMID 34122009)
- [Cuprizone co-treated with Haloperidol] results in increased expression of HSPH1 protein (PMID 34122009)
- [Cuprizone co-treated with Clozapine] results in increased expression of HTR6 protein (PMID 34122009)
- [Cuprizone co-treated with Clozapine] results in decreased expression of IDH2 protein (PMID 34122009)
- [Cuprizone co-treated with Haloperidol] results in increased expression of IKBIP protein (PMID 34122009)
- [Cuprizone co-treated with Cannabidiol] results in decreased expression of ILF2 protein (PMID 34122009)
- [Cuprizone co-treated with Haloperidol] results in increased expression of IMPDH1 protein (PMID 34122009)
- [Cuprizone co-treated with Cannabidiol] results in decreased expression of IPO7 protein (PMID 34122009)
- [Cuprizone co-treated with Cannabidiol] results in decreased expression of ITGB1 protein (PMID 34122009)
- [Cuprizone co-treated with Benztropine] results in decreased expression of JAM3 protein (PMID 34122009)
- [Cuprizone co-treated with Benztropine] results in increased expression of JPT2 protein (PMID 34122009)
- [Cuprizone co-treated with Benztropine] results in decreased expression of JSRP1 protein (PMID 34122009)
- [Cuprizone co-treated with Cannabidiol] results in decreased expression of JSRP1 protein (PMID 34122009)
- [Cuprizone co-treated with Clozapine] results in decreased expression of JSRP1 protein (PMID 34122009)
- [Cuprizone co-treated with Benztropine] results in decreased expression of KARS1 protein (PMID 34122009)
- [Cuprizone co-treated with Haloperidol] results in increased expression of KDM1A protein (PMID 34122009)
- [Cuprizone co-treated with Clozapine] results in decreased expression of KIZ protein (PMID 34122009)
- [Cuprizone co-treated with Haloperidol] results in decreased expression of KIZ protein (PMID 34122009)
- [Cuprizone co-treated with Haloperidol] results in increased expression of KLC4 protein (PMID 34122009)
- [Cuprizone co-treated with Benztropine] results in increased expression of KLHDC2 protein (PMID 34122009)
- [Cuprizone co-treated with Haloperidol] results in increased expression of KLHDC2 protein (PMID 34122009)
- [Cuprizone co-treated with Benztropine] results in decreased expression of KLHL41 protein (PMID 34122009)
- [Cuprizone co-treated with Clozapine] results in increased expression of KPNA4 protein (PMID 34122009)
- [Cuprizone co-treated with Clozapine] results in decreased expression of KREMEN1 protein (PMID 34122009)
- [Cuprizone co-treated with Haloperidol] results in decreased expression of KREMEN1 protein (PMID 34122009)
- [Cuprizone co-treated with Benztropine] results in increased expression of KTN1 protein (PMID 34122009)
- [Cuprizone co-treated with Benztropine] results in increased expression of LAMB1 protein (PMID 34122009)
- [Cuprizone co-treated with Benztropine] results in increased expression of LAMC1 protein (PMID 34122009)
- [Cuprizone co-treated with Clozapine] results in increased expression of LEMD2 protein (PMID 34122009)
- [Cuprizone co-treated with Haloperidol] results in increased expression of LGALS1 protein (PMID 34122009)
- [Cuprizone co-treated with Benztropine] results in increased expression of LIMA1 protein (PMID 34122009)
- [Cuprizone co-treated with Benztropine] results in decreased expression of LSS protein (PMID 34122009)
- [Cuprizone co-treated with Cannabidiol] results in decreased expression of LSS protein (PMID 34122009)
